Pathway figure: Affected pathways and transcriptional regulators in gene expression response to an ultra-marathon trail: Global and independent activity approaches
Paper: Affected pathways and transcriptional regulators in gene expression response to an ultra-marathon trail: Global and independent activity approaches. Maria Maqueda, et al. PLoS One. 2017;12(10):e0180322. PMC5640184, F4
Possible Homo sapiens genes, matched automatically to the figure's text: NFKB2, NFKB1, REL, RELA, RELB

Caption: Statistically significant overrepresented KEGG pathways within the 5,084 distinct genes with marked differential expression level as a response to endurance exercise. Pathway’s circle size is proportional to the number of annotated genes (node degree). Pathway’s node color refers to their specific main category according to the KEGG structure. Genes annotated to each pathway are color-coded according to their type of regulation (green codes for down-regulation and red for up-regulation).
